Possible Homo sapiens genes, matched automatically to the figure's text: RPIA, RPE, GAPDH

Caption: Proteins and metabolites in JK1 that change by >2-fold relative to wild-type E. coli. Transketolase and transaldolase reactions in the pentose phosphate pathway are indicated by purple and blue arrows, respectively. Particularly important changes discussed in the text are highlighted in red. TktB (the minor transketolase) and TalA levels are decreased by 19- and 4-fold, respectively, in JK1, but levels of TktA, the major transketolase, and TalB are unchanged. Thus, adequate transaldolase and transketolase activities should be available to support the pentose phosphate pathway reactions.
Paper: Hidden resources in the Escherichia coli genome restore PLP synthesis and robust growth after deletion of the essential gene pdxB. Juhan Kim, et al. Proc Natl Acad Sci U S A. 2019 Nov 26;116(48):24164-24173. PMC6883840, F10
Pathway figure: Proteins and metabolites in JK1 that change by >2-fold relative to wild-type E
